Reaction: H2O2 + heptanoate = O2 + heptanal
Not balanced or not checked.
Compounds:
- H2O2 (MNXM732620; chebi:16240), H2O2, charge 0, SMILES [H]OO[H]
- heptanoate (MNXM7416; chebi:32362), C7H13O2, charge -1, SMILES CCCCCCC(=O)[O-]
- O2 (MNXM735438; chebi:15379), O2, charge 0, SMILES O=O
- heptanal (MNXM8711; chebi:34787), C7H14O, charge 0, SMILES CCCCCCC=O

The same reaction in each source database:
- ModelSEED: O2 + Heptanal = H2O2 + HPA

Names: RXN-8094; reac_1014

Source identifiers: ModelSEED rxn30947
MetaNetX MNXR179523
